(2R)-2-hydroxy-3-oxo-4-(phosphonatooxy)butanoate (cpd33165) in ModelSEED biochemistry

formula C4H4O8P, charge -3, mass 211.045; SMILES O=C([O-])[C@H](O)C(=O)COP(=O)([O-])[O-]; InChIKey SMTGVDDLBJESIT-GSVOUGTGSA-K

Synonyms: 3-dehydro-4-O-phospho-D-erythronate; 3-dehydro-4-phospho-D-erythronate; 3-dehydro-4-phospho-L-threonate

MetaCyc CPD-19881; ChEBI 136593

Formed in:
- ATP + 3-dehydro-L-threonate <=> ADP + H+ + (2R)-2-hydroxy-3-oxo-4-(phosphonatooxy)butanoate (rxn44182, EC 2.7.1.217)
- NAD + 4-Phosphoerythronate <=> NADH + H+ + (2R)-2-hydroxy-3-oxo-4-(phosphonatooxy)butanoate (rxn47376)
- ATP + 3-Dehydro-L-threonate <=> ADP + H+ + (2R)-2-hydroxy-3-oxo-4-(phosphonatooxy)butanoate (rxn53330)
Consumed in:
- H+ + (2R)-2-hydroxy-3-oxo-4-(phosphonatooxy)butanoate => CO2 + Glycerone-phosphate (rxn41039, EC 4.1.1.104)